EC 3.4.21.36: pancreatic elastase (BRENDA) (part 2 of 2)

Burke, S.K.; Macdonald, K.; Moss, E.; Bunton, D.; Starcher, B.; Wong, M.D.; Bland, K.S.; Franano, F.N. Effects of recombinant human type I pancreatic elastase on human atherosclerotic arteries (2014), J. Cardiovasc. Pharmacol., 64, 530-535.
Organisms: Homo sapiens
Natural substrates and products: Elastin + H2O -> ?
Application: medicine (type I pancreatic elastase PRT-201 treatment of atherosclerotic peripheral arteries in patients can increase artery diameter, and thus luminal area, possibly alleviating some of the symptoms of peripheral artery disease)
Names used: PRT-201 (recombinant enzyme); type I pancreatic elastase

Hofbauer, S.; Brito, J.A.; Mulchande, J.; Nogly, P.; Pessanha, M.; Moreira, R.; Archer, M. Stabilization of porcine pancreatic elastase crystals by glutaraldehyde cross-linking (2015), Acta Crystallogr. Sect. F, 71, 1346-1351 .
Organisms: Sus scrofa
Inhibitors (-): JM102
Source tissue: pancreas
Subunits: x * 25900, calculated from amino acid sequence
Crystal structure: apoenzyme and enzyme in complex with inhibitor JM102, hanging drop vapor diffusion method, using 200 mM sodium sulfate, 100 mM sodium acetate pH 5.1
Names used: pancreatic elastase; PPE

Sadeghi-Kaji, S.; Shareghi, B.; Saboury, A.A.; Farhadian, S. Spectroscopic and molecular docking studies on the interaction between spermidine and pancreatic elastase (2019), Int. J. Biol. Macromol., 131, 473-483 .
Organisms: Sus scrofa
Substrates and products: 4-nitrophenyl acetate + H2O -> 4-nitrophenol + acetate
Activators (+): spermidine (spermidine serves as a partial stabilizer and an activator for the enzyme)
KM: 0.07761 mM for 4-nitrophenyl acetate (in the absence of spermidine, at pH 8.5 and 37°C); 0.08229 mM for 4-nitrophenyl acetate (in the presence of 0.2 mM spermidine, at pH 8.5 and 37°C); 0.09364 mM for 4-nitrophenyl acetate (in the presence of 0.3 mM spermidine, at pH 8.5 and 37°C); 0.11568 mM for 4-nitrophenyl acetate (in the presence of 0.5 mM spermidine, at pH 8.5 and 37°C)
kcat: 0.0058 s-1 for 4-nitrophenyl acetate (in the absence of spermidine, at pH 8.5 and 37°C); 0.007 s-1 for 4-nitrophenyl acetate (in the presence of 0.2 mM spermidine, at pH 8.5 and 37°C); 0.0092 s-1 for 4-nitrophenyl acetate (in the presence of 0.3 mM spermidine, at pH 8.5 and 37°C); 0.0125 s-1 for 4-nitrophenyl acetate (in the presence of 0.5 mM spermidine, at pH 8.5 and 37°C)
kcat/KM: 0.075 mM-1 s-1 for 4-nitrophenyl acetate (in the absence of spermidine, at pH 8.5 and 37°C); 0.085 mM-1 s-1 for 4-nitrophenyl acetate (in the presence of 0.2 mM spermidine, at pH 8.5 and 37°C); 0.097 mM-1 s-1 for 4-nitrophenyl acetate (in the presence of 0.3 mM spermidine, at pH 8.5 and 37°C); 0.107 mM-1 s-1 for 4-nitrophenyl acetate (in the presence of 0.5 mM spermidine, at pH 8.5 and 37°C)
Source tissue: pancreas
pH optimum: 8.5
Thermal stability: 60 °C (melting temperature)
Names used: pancreatic elastase

Boros, E.; Szabo, A.; Zboray, K.; Heja, D.; Pal, G.; Sahin-Toth, M. Overlapping specificity of duplicated human pancreatic elastase 3 isoforms and archetypal porcine elastase 1 provides clues to evolution of digestive enzymes (2017), J. Biol. Chem., 292, 2690-2702 .
Organisms: Homo sapiens, Sus scrofa
Substrates and products: succinyl-L-Ala-L-Ala-L-Pro-Gly-4-nitroanilide + H2O -> ? [Homo sapiens, Sus scrofa]; succinyl-L-Ala-L-Ala-L-Pro-L-Ala-4-nitroanilide + H2O -> ? [Homo sapiens, Sus scrofa]; succinyl-L-Ala-L-Ala-L-Pro-L-Ile-4-nitroanilide + H2O -> ? [Homo sapiens, Sus scrofa]; succinyl-L-Ala-L-Ala-L-Pro-L-Leu-4-nitroanilide + H2O -> ? [Homo sapiens, Sus scrofa]; succinyl-L-Ala-L-Ala-L-Pro-L-Met-4-nitroanilide + H2O -> ? [Homo sapiens, Sus scrofa]; succinyl-L-Ala-L-Ala-L-Pro-L-Ser-4-nitroanilide + H2O -> ? [Homo sapiens, Sus scrofa]; succinyl-L-Ala-L-Ala-L-Pro-L-Val-4-nitroanilide + H2O -> ? [Homo sapiens, Sus scrofa]
Activators (+): Trypsin [Homo sapiens, Sus scrofa]
Inhibitors (-): Schistocerca gregaria proteinase inhibitor 2 variant E1 (Tyr-Cys-Thr-Leu-Met-Leu-Cys-His) [Homo sapiens, Sus scrofa]; Schistocerca gregaria proteinase inhibitor 2 variant E10 (Ala-Cys-Thr-Leu-Met-Leu-Cys-His) [Homo sapiens, Sus scrofa]; Schistocerca gregaria proteinase inhibitor 2 variant E11 (Ala-Cys-Thr-Leu-Met-Tyr-Cys-His) [Homo sapiens, Sus scrofa]; Schistocerca gregaria proteinase inhibitor 2 variant E12 (Tyr-Cys-Thr-Leu-Met-Leu-Cys-Ala) [Homo sapiens, Sus scrofa]; Schistocerca gregaria proteinase inhibitor 2 variant E2 (Tyr-Cys-Thr-Ile-Met-Leu-Cys-His) [Homo sapiens, Sus scrofa]; Schistocerca gregaria proteinase inhibitor 2 variant E3 (Tyr-Cys-Thr-Val-Met-Leu-Cys-His) [Homo sapiens, Sus scrofa]; Schistocerca gregaria proteinase inhibitor 2 variant E4 (Tyr-Cys-Thr-Met-Met-Leu-Cys-His) [Homo sapiens, Sus scrofa]; Schistocerca gregaria proteinase inhibitor 2 variant E5 (Tyr-Cys-Thr-Ala-Met-Leu-Cys-His) [Homo sapiens, Sus scrofa]; Schistocerca gregaria proteinase inhibitor 2 variant E6 (Tyr-Cys-Thr-Ser-Met-Leu-Cys-His) [Homo sapiens, Sus scrofa]; Schistocerca gregaria proteinase inhibitor 2 variant E7 (Tyr-Cys-Thr-Ile-Met-Glu-Cys-His) [Homo sapiens, Sus scrofa]; Schistocerca gregaria proteinase inhibitor 2 variant E8 (Tyr-Cys-Thr-Leu-Arg-Leu-Cys-His) [Homo sapiens, Sus scrofa]; Schistocerca gregaria proteinase inhibitor 2 variant E9 (Tyr-Cys-Thr-Leu-Met-Tyr-Cys-His) [Homo sapiens, Sus scrofa]
KM: 0.166 mM for succinyl-L-Ala-L-Ala-L-Pro-L-Ala-4-nitroanilide (isoform CELA1, at pH 8.0 and 22°C) [Sus scrofa]; 0.259 mM for succinyl-L-Ala-L-Ala-L-Pro-L-Leu-4-nitroanilide (isoform CELA3B, at pH 8.0 and 22°C) [Homo sapiens]; 0.288 mM for succinyl-L-Ala-L-Ala-L-Pro-L-Met-4-nitroanilide (isoform CELA3B, at pH 8.0 and 22°C) [Homo sapiens]; 0.374 mM for succinyl-L-Ala-L-Ala-L-Pro-L-Ala-4-nitroanilide (isoform CELA3B, at pH 8.0 and 22°C) [Homo sapiens]; 0.43 mM for succinyl-L-Ala-L-Ala-L-Pro-L-Val-4-nitroanilide (isoform CELA3B, at pH 8.0 and 22°C) [Homo sapiens]; 0.452 mM for succinyl-L-Ala-L-Ala-L-Pro-L-Met-4-nitroanilide (isoform CELA3A, at pH 8.0 and 22°C) [Homo sapiens]; 0.484 mM for succinyl-L-Ala-L-Ala-L-Pro-L-Ile-4-nitroanilide (isoform CELA3B, at pH 8.0 and 22°C) [Homo sapiens]; 0.54 mM for succinyl-L-Ala-L-Ala-L-Pro-L-Met-4-nitroanilide (isoform CELA1, at pH 8.0 and 22°C) [Sus scrofa]; 0.722 mM for succinyl-L-Ala-L-Ala-L-Pro-L-Leu-4-nitroanilide (isoform CELA3A, at pH 8.0 and 22°C) [Homo sapiens]; 0.785 mM for succinyl-L-Ala-L-Ala-L-Pro-L-Leu-4-nitroanilide (isoform CELA1, at pH 8.0 and 22°C) [Sus scrofa]; 0.984 mM for succinyl-L-Ala-L-Ala-L-Pro-L-Ser-4-nitroanilide (isoform CELA3B, at pH 8.0 and 22°C) [Homo sapiens]; 0.995 mM for succinyl-L-Ala-L-Ala-L-Pro-L-Ile-4-nitroanilide (isoform CELA1, at pH 8.0 and 22°C) [Sus scrofa]; 1.029 mM for succinyl-L-Ala-L-Ala-L-Pro-L-Val-4-nitroanilide (isoform CELA1, at pH 8.0 and 22°C) [Sus scrofa]; 1.06 mM for succinyl-L-Ala-L-Ala-L-Pro-L-Ile-4-nitroanilide (isoform CELA3A, at pH 8.0 and 22°C) [Homo sapiens]; 1.089 mM for succinyl-L-Ala-L-Ala-L-Pro-L-Ala-4-nitroanilide (isoform CELA3A, at pH 8.0 and 22°C) [Homo sapiens]; 1.178 mM for succinyl-L-Ala-L-Ala-L-Pro-L-Val-4-nitroanilide (isoform CELA3A, at pH 8.0 and 22°C) [Homo sapiens]; 1.447 mM for succinyl-L-Ala-L-Ala-L-Pro-L-Ser-4-nitroanilide (isoform CELA3A, at pH 8.0 and 22°C) [Homo sapiens]; 1.555 mM for succinyl-L-Ala-L-Ala-L-Pro-Gly-4-nitroanilide (isoform CELA1, at pH 8.0 and 22°C) [Sus scrofa]; 2.311 mM for succinyl-L-Ala-L-Ala-L-Pro-L-Ser-4-nitroanilide (isoform CELA1, at pH 8.0 and 22°C) [Sus scrofa]
kcat: 0.14 s-1 for succinyl-L-Ala-L-Ala-L-Pro-L-Ser-4-nitroanilide (isoform CELA3A, at pH 8.0 and 22°C) [Homo sapiens]; 0.24 s-1 for succinyl-L-Ala-L-Ala-L-Pro-L-Met-4-nitroanilide (isoform CELA3A, at pH 8.0 and 22°C) [Homo sapiens]; 0.24 s-1 for succinyl-L-Ala-L-Ala-L-Pro-L-Met-4-nitroanilide (isoform CELA3B, at pH 8.0 and 22°C) [Homo sapiens]; 0.26 s-1 for succinyl-L-Ala-L-Ala-L-Pro-L-Ser-4-nitroanilide (isoform CELA3B, at pH 8.0 and 22°C) [Homo sapiens]; 0.7 s-1 for succinyl-L-Ala-L-Ala-L-Pro-L-Met-4-nitroanilide (isoform CELA1, at pH 8.0 and 22°C) [Sus scrofa]; 0.99 s-1 for succinyl-L-Ala-L-Ala-L-Pro-L-Ile-4-nitroanilide (isoform CELA3A, at pH 8.0 and 22°C) [Homo sapiens]; 1.01 s-1 for succinyl-L-Ala-L-Ala-L-Pro-L-Leu-4-nitroanilide (isoform CELA3B, at pH 8.0 and 22°C) [Homo sapiens]; 1.16 s-1 for succinyl-L-Ala-L-Ala-L-Pro-L-Leu-4-nitroanilide (isoform CELA3A, at pH 8.0 and 22°C) [Homo sapiens]; 1.25 s-1 for succinyl-L-Ala-L-Ala-L-Pro-L-Ile-4-nitroanilide (isoform CELA3B, at pH 8.0 and 22°C) [Homo sapiens]; 1.86 s-1 for succinyl-L-Ala-L-Ala-L-Pro-Gly-4-nitroanilide (isoform CELA1, at pH 8.0 and 22°C) [Sus scrofa]; 2.44 s-1 for succinyl-L-Ala-L-Ala-L-Pro-L-Val-4-nitroanilide (isoform CELA3A, at pH 8.0 and 22°C) [Homo sapiens]; 2.87 s-1 for succinyl-L-Ala-L-Ala-L-Pro-L-Ile-4-nitroanilide (isoform CELA1, at pH 8.0 and 22°C) [Sus scrofa]; 3.66 s-1 for succinyl-L-Ala-L-Ala-L-Pro-L-Val-4-nitroanilide (isoform CELA3B, at pH 8.0 and 22°C) [Homo sapiens]; 5.62 s-1 for succinyl-L-Ala-L-Ala-L-Pro-L-Ser-4-nitroanilide (isoform CELA1, at pH 8.0 and 22°C) [Sus scrofa]; 16.9 s-1 for succinyl-L-Ala-L-Ala-L-Pro-L-Val-4-nitroanilide (isoform CELA1, at pH 8.0 and 22°C) [Sus scrofa]; 22.9 s-1 for succinyl-L-Ala-L-Ala-L-Pro-L-Ala-4-nitroanilide (isoform CELA3A, at pH 8.0 and 22°C) [Homo sapiens]; 24.8 s-1 for succinyl-L-Ala-L-Ala-L-Pro-L-Ala-4-nitroanilide (isoform CELA3B, at pH 8.0 and 22°C) [Homo sapiens]; 57.8 s-1 for succinyl-L-Ala-L-Ala-L-Pro-L-Leu-4-nitroanilide (isoform CELA1, at pH 8.0 and 22°C) [Sus scrofa]; 115 s-1 for succinyl-L-Ala-L-Ala-L-Pro-L-Ala-4-nitroanilide (isoform CELA1, at pH 8.0 and 22°C) [Sus scrofa]
kcat/KM: 0.099 mM-1 s-1 for succinyl-L-Ala-L-Ala-L-Pro-L-Ser-4-nitroanilide (isoform CELA3A, at pH 8.0 and 22°C) [Homo sapiens]; 0.26 mM-1 s-1 for succinyl-L-Ala-L-Ala-L-Pro-L-Ser-4-nitroanilide (isoform CELA3B, at pH 8.0 and 22°C) [Homo sapiens]; 0.53 mM-1 s-1 for succinyl-L-Ala-L-Ala-L-Pro-L-Met-4-nitroanilide (isoform CELA3A, at pH 8.0 and 22°C) [Homo sapiens]; 0.83 mM-1 s-1 for succinyl-L-Ala-L-Ala-L-Pro-L-Met-4-nitroanilide (isoform CELA3B, at pH 8.0 and 22°C) [Homo sapiens]; 0.93 mM-1 s-1 for succinyl-L-Ala-L-Ala-L-Pro-L-Ile-4-nitroanilide (isoform CELA3A, at pH 8.0 and 22°C) [Homo sapiens]; 1.2 mM-1 s-1 for succinyl-L-Ala-L-Ala-L-Pro-Gly-4-nitroanilide (isoform CELA1, at pH 8.0 and 22°C) [Sus scrofa]; 1.3 mM-1 s-1 for succinyl-L-Ala-L-Ala-L-Pro-L-Met-4-nitroanilide (isoform CELA1, at pH 8.0 and 22°C) [Sus scrofa]; 1.6 mM-1 s-1 for succinyl-L-Ala-L-Ala-L-Pro-L-Leu-4-nitroanilide (isoform CELA3A, at pH 8.0 and 22°C) [Homo sapiens]; 2.1 mM-1 s-1 for succinyl-L-Ala-L-Ala-L-Pro-L-Val-4-nitroanilide (isoform CELA3A, at pH 8.0 and 22°C) [Homo sapiens]; 2.4 mM-1 s-1 for succinyl-L-Ala-L-Ala-L-Pro-L-Ser-4-nitroanilide (isoform CELA1, at pH 8.0 and 22°C) [Sus scrofa]; 2.6 mM-1 s-1 for succinyl-L-Ala-L-Ala-L-Pro-L-Ile-4-nitroanilide (isoform CELA3B, at pH 8.0 and 22°C) [Homo sapiens]; 2.9 mM-1 s-1 for succinyl-L-Ala-L-Ala-L-Pro-L-Ile-4-nitroanilide (isoform CELA1, at pH 8.0 and 22°C) [Sus scrofa]; 3.9 mM-1 s-1 for succinyl-L-Ala-L-Ala-L-Pro-L-Leu-4-nitroanilide (isoform CELA3B, at pH 8.0 and 22°C) [Homo sapiens]; 8.5 mM-1 s-1 for succinyl-L-Ala-L-Ala-L-Pro-L-Val-4-nitroanilide (isoform CELA3B, at pH 8.0 and 22°C) [Homo sapiens]; 17 mM-1 s-1 for succinyl-L-Ala-L-Ala-L-Pro-L-Val-4-nitroanilide (isoform CELA1, at pH 8.0 and 22°C) [Sus scrofa]; 21 mM-1 s-1 for succinyl-L-Ala-L-Ala-L-Pro-L-Ala-4-nitroanilide (isoform CELA3A, at pH 8.0 and 22°C) [Homo sapiens]; 66 mM-1 s-1 for succinyl-L-Ala-L-Ala-L-Pro-L-Ala-4-nitroanilide (isoform CELA3B, at pH 8.0 and 22°C) [Homo sapiens]; 74 mM-1 s-1 for succinyl-L-Ala-L-Ala-L-Pro-L-Leu-4-nitroanilide (isoform CELA1, at pH 8.0 and 22°C) [Sus scrofa]; 690 mM-1 s-1 for succinyl-L-Ala-L-Ala-L-Pro-L-Ala-4-nitroanilide (isoform CELA1, at pH 8.0 and 22°C) [Sus scrofa]
Source tissue: pancreas [Homo sapiens, Sus scrofa]
Cloning: expressed in HEK-293T cells [Homo sapiens]
Purification: nickel-affinity chromatography [Homo sapiens]
Names used: CELA1 [Sus scrofa]; CELA3A (isoform) [Homo sapiens]; CELA3B (isoform) [Homo sapiens]; chymotrypsin-like elastase [Homo sapiens, Sus scrofa]; elastase 1 [Sus scrofa]; pancreatic elastase 3 [Homo sapiens]

Stergiou, P.Y.; Foukis, A.; Gkini, O.A.; Bieth, J.G.; Papamichael, E.M. Kinetic and computational analysis of the reversible inhibition of porcine pancreatic elastase a structural and mechanistic approach (2016), J. Enzyme Inhib. Med. Chem., 31, 131-139 .
Organisms: Sus scrofa
Substrates and products: succinyl-L-Ala-L-Ala-L-Ala-4-nitroanilide + H2O -> succinyl-L-Ala-L-Ala-L-Ala + 4-nitroaniline
Inhibitors (-): N-(trifluoroacetyl)-alpha-aspartyl-N-[4-(trifluoromethyl)phenyl]alaninamide (reversible inhibitor); N-(trifluoroacetyl)leucyl-N-[4-(trifluoromethyl)phenyl]alaninamide (reversible inhibitor); N-(trifluoroacetyl)valyl-N-[4-(trifluoromethyl)phenyl]alaninamide (reversible inhibitor); N2-(trifluoroacetyl)lysyl-N-[4-(trifluoromethyl)phenyl]alaninamide (reversible inhibitor)
Ki: 0.0000236 mM for N-(trifluoroacetyl)leucyl-N-[4-(trifluoromethyl)phenyl]alaninamide (at pH 8.0 and 25°C)
KM: 0.504 mM for succinyl-L-Ala-L-Ala-L-Ala-4-nitroanilide (at pH 8.0 and 25°C)
kcat: 1.039 s-1 for succinyl-L-Ala-L-Ala-L-Ala-4-nitroanilide (at pH 8.0 and 25°C)
kcat/KM: 2.06 mM-1 s-1 for succinyl-L-Ala-L-Ala-L-Ala-4-nitroanilide (at pH 8.0 and 25°C)
Source tissue: pancreas
Names used: pancreatic elastase; PPE

Hernandez Gonzalez, J.E.; Garcia-Fernandez, R.; Valiente, P.A. Polar desolvation and position 226 of pancreatic and neutrophil elastases are crucial to their affinity for the Kunitz-Type inhibitors ShPI-1 and ShPI-1/K13L (2015), PLoS ONE, 10, e0137787 .
Organisms: Sus scrofa
Protein: CELA1 (P00772)
Inhibitors (-): Bovine pancreatic trypsin inhibitor; not inhibited by ShPI-1; ShPI-1/K13L
Ki: 0.000012 mM for ShPI-1/K13L (pH and temperature not specified in the publication); 1 mM for Bovine pancreatic trypsin inhibitor (pH and temperature not specified in the publication)
Source tissue: pancreas
Names used: pancreatic elastase; PPE